Vitamin E metabolism in Homo sapiens
Subsystem of Swainston2016 - Reconstruction of human metabolic network (Recon 2.2) (BioModels MODEL1603150001), a genome-scale metabolic model of Homo sapiens. It holds 24 reactions and 4 genes.

- coenzyme Q10 + alpha-tocopheryl hydroquinone <-> ubiquinol-10 + alpha-tocopheryl quinone in the cytoplasm. RE2327, no gene assigned. PMID 9223282.
- 8alpha-hydroxytocopherone <-> alpha-tocopheryl quinone in the cytoplasm. RE2373, no gene assigned. PMID 10385606.
- H2O + 7,8-epoxy-8alpha-hydroperoxytocopherone -> hydrogen peroxide + 5,6-epoxy-alpha-tocopheryl quinone in the cytoplasm. RE2375, no gene assigned. PMID 10385606.
- H2O + 4alpha,5-epoxy-8alpha-hydroperoxytocopherone -> hydrogen peroxide + 2,3-epoxy-alpha-tocopheryl quinone in the cytoplasm. RE2377, no gene assigned. PMID 10385606.
- dioxygen + H+ + NADPH(4-) + gamma-tocopherol -> H2O + NADP(3-) + 13-hydroxy-gama-tocopherol in the cytoplasm. RE2382 (EC 1.14.13.30), no gene assigned. PMID 11997390.
- 2 dioxygen + H+ + 2 NADPH(4-) + 13-hydroxy-gama-tocopherol -> 3 H2O + 2 NADP(3-) + 13-carboxy-gama-tocopherol in the cytoplasm. RE2398 (EC 1.14.13.30), no gene assigned. PMID 11997390.
- dioxygen + H+ + NADPH(4-) + gamma-tocopherol -> H2O + NADP(3-) + 13-hydroxy-gama-tocopherol in the endoplasmic reticulum. RE2382 (EC 1.14.13.30), encoded by (CYP2B6 and POR) or (CYP4F3 and POR) or (CYP4F22 and POR). PMID 11997390.
- 2 dioxygen + H+ + 2 NADPH(4-) + 13-hydroxy-gama-tocopherol -> 3 H2O + 2 NADP(3-) + 13-carboxy-gama-tocopherol in the endoplasmic reticulum. RE2398 (EC 1.14.13.30), encoded by (CYP2B6 and POR) or (CYP4F3 and POR) or (CYP4F22 and POR). PMID 11997390.
- dioxygen + H+ + NADPH(4-) + (+)-alpha-tocopherol -> H2O + NADP(3-) + 13-hydroxy-alpha-tocopherol in the cytoplasm. RE2387 (EC 1.14.13.30), no gene assigned. PMID 11997390.
- 2 dioxygen + H+ + 2 NADPH(4-) + 13-hydroxy-alpha-tocopherol -> 3 H2O + 2 NADP(3-) + 13-carboxy-alpha-tocopherol in the cytoplasm. RE2383 (EC 1.14.13.30), no gene assigned. PMID 11997390.
- dioxygen + H+ + NADPH(4-) + (+)-alpha-tocopherol -> H2O + NADP(3-) + 13-hydroxy-alpha-tocopherol in the endoplasmic reticulum. RE2387 (EC 1.14.13.30), encoded by (CYP2B6 and POR) or (CYP4F3 and POR) or (CYP4F22 and POR). PMID 11997390.
- 2 dioxygen + H+ + 2 NADPH(4-) + 13-hydroxy-alpha-tocopherol -> 3 H2O + 2 NADP(3-) + 13-carboxy-alpha-tocopherol in the endoplasmic reticulum. RE2383 (EC 1.14.13.30), encoded by (CYP2B6 and POR) or (CYP4F3 and POR) or (CYP4F22 and POR). PMID 11997390.
- CO2 + peroxynitrite <-> nitrosoperoxycarbonate in the cytoplasm. RE2533, no gene assigned. PMID 9425126.
- gamma-tocopherol <-> H+ + gama-tocopheroxyl radical + 2 electron in the cytoplasm. RE2704, no gene assigned. PMID 9789014.
- nitrite + gama-tocopheroxyl radical <-> 5-nitro-gama-tocopherol in the cytoplasm. RE2705, no gene assigned. PMID 11890747, 9789014.
- H+ + gamma-tocopherol + peroxynitrite <-> H2O + 5-nitro-gama-tocopherol in the cytoplasm. RE2948, no gene assigned. PMID 11890747.
- H2O + gama-tocopheroxyl radical <-> H+ + 8alpha-hydroxy-gama-tocopherone in the cytoplasm. RE3636, no gene assigned. PMID 10385606, 11722951, 9789014.
- 8alpha-hydroxy-gama-tocopherone <-> gama-tocopheryl quinone in the cytoplasm. RE3295, no gene assigned. PMID 11722951, 9789014.
- 2 dioxygen + H+ + 2 NADPH(4-) + 13-hydroxy-gama-tocotrienol -> 3 H2O + 2 NADP(3-) + 13-carboxy-gama-tocotrienol in the cytoplasm. RE3440 (EC 1.14.13.30), no gene assigned. PMID 10191290, 11997390, 12368403.
- 2 dioxygen + H+ + 2 NADPH(4-) + 13-hydroxy-gama-tocotrienol -> 3 H2O + 2 NADP(3-) + 13-carboxy-gama-tocotrienol in the endoplasmic reticulum. RE3440 (EC 1.14.13.30), encoded by (CYP2B6 and POR) or (CYP4F3 and POR) or (CYP4F22 and POR). PMID 10191290, 11997390, 12368403.
- dioxygen + H+ + NADPH(4-) + alpha-tocotrienol -> H2O + NADP(3-) + 13-hydroxy-alpha-tocotrienol in the cytoplasm. RE3464 (EC 1.14.13.30), no gene assigned. PMID 10191290, 11997390, 12368403.
- 2 dioxygen + H+ + 2 NADPH(4-) + 13-hydroxy-alpha-tocotrienol -> 3 H2O + 2 NADP(3-) + 13-carboxy-alpha-tocotrienol in the cytoplasm. RE3370 (EC 1.14.13.30), no gene assigned. PMID 10191290, 11997390, 12368403.
- dioxygen + H+ + NADPH(4-) + alpha-tocotrienol -> H2O + NADP(3-) + 13-hydroxy-alpha-tocotrienol in the endoplasmic reticulum. RE3464 (EC 1.14.13.30), encoded by (CYP2B6 and POR) or (CYP4F3 and POR) or (CYP4F22 and POR). PMID 10191290, 11997390, 12368403.
- 2 dioxygen + H+ + 2 NADPH(4-) + 13-hydroxy-alpha-tocotrienol -> 3 H2O + 2 NADP(3-) + 13-carboxy-alpha-tocotrienol in the endoplasmic reticulum. RE3370 (EC 1.14.13.30), encoded by (CYP2B6 and POR) or (CYP4F3 and POR) or (CYP4F22 and POR). PMID 10191290, 11997390, 12368403.